# acyl-CoA(4-)
Type: chemical
Organism: Homo sapiens
Identifier: CHEBI:58342

Targets:
- acyl-CoA(4-) (chemical) up-regulates the quantity of coenzyme A(4-) (small molecule) as its precursor. PMID 38656551